Ftx (MGI:MGI:1926128)
Organism: Mus musculus
Type: Gene Ontology causal activity model

Annotated activities:
- Ftx has no recorded molecular function [GO_REF:0000015]
- Ftx acts causally upstream of or within regulation of gene expression (input Xist) [PMID 21118898, PMID 24613346]
- Ftx acts causally upstream of or within random inactivation of X chromosome [PMID 21118898, PMID 24613346]
- Ftx acts causally upstream of or within positive regulation of gene expression via chromosomal CpG island demethylation (input Xist) [PMID 21118898]
- Ftx acts causally upstream of or within chromatin organization [PMID 21118898]
Other statements:
- Ftx has no recorded location [GO_REF:0000015]